Pathway figure: A Model for the Non-Redundant Roles of GOGAT Isoenzymes in Leaves and Roots
Paper: Primary N-assimilation into Amino Acids in Arabidopsis. Gloria M. Coruzzi. Arabidopsis Book. 2003;2:e0010. PMC3243381, F7

Caption: A Model for the Non-Redundant Roles of GOGAT Isoenzymes in Leaves and Roots. Model based on analysis of Arabidopsis GOGAT mutants in Fd-GOGAT (gls) or NADH-GOGAT (glt1-T) (), (), (). Fd-GOGAT in leaves encoded by Glu1 is primarily responsible for assimilation of photorespiratory ammonia while NADH-GOGAT is responsible for glutamate synthesis in roots. From: Muriel Lancien, Melinda Martin, Ming-Hsiun Hsieh, Tom Leustek, Howard Goodman and Gloria M. Coruzzi (2002). Arabidopsis glt1-T mutant defines a role for NADH-GOGAT in the non-photorespiratory ammonium assimilatory pathway. Plant Journal 29(3), 347–358.
